# hydroxymethylpyrimidine kinase / phosphomethylpyrimidine kinase / thiamine-phosphate diphosphorylase
KEGG ortholog K21219
Symbol: thiDN
EC: 2.7.1.49, 2.7.4.7, 2.5.1.3

Reactions catalysed
- 4-Amino-5-hydroxymethyl-2-methylpyrimidine diphosphate + 4-Methyl-5-(2-phosphooxyethyl)thiazole <=> Diphosphate + Thiamin monophosphate (R03223)
- ATP + 4-Amino-5-hydroxymethyl-2-methylpyrimidine <=> ADP + 4-Amino-2-methyl-5-(phosphooxymethyl)pyrimidine (R03471)
- ATP + 4-Amino-2-methyl-5-(phosphooxymethyl)pyrimidine <=> ADP + 4-Amino-5-hydroxymethyl-2-methylpyrimidine diphosphate (R04509)
- 4-Amino-5-hydroxymethyl-2-methylpyrimidine diphosphate + 2-(2-Carboxy-4-methylthiazol-5-yl)ethyl phosphate <=> Thiamin monophosphate + Diphosphate + CO2 (R10712)

Pathways
- Thiamine metabolism (map00730)
- Metabolic pathways (map01100)
- Biosynthesis of cofactors (map01240)

Modules
- Thiamine biosynthesis, prokaryotes, AIR (+ DXP/tyrosine) => TMP/TPP (M00127)
- Thiamine biosynthesis, archaea, AIR (+ NAD+) => TMP/TPP (M00896)
- Thiamine salvage pathway, HMP/HET => TMP (M00899)

Functional classification
- Enzymes > 2. Transferases > 2.5  Transferring alkyl or aryl groups, other than methyl groups > 2.5.1  Transferring alkyl or aryl groups, other than methyl groups (only sub-subclass identified to date) > 2.5.1.3  thiamine phosphate synthase
- Enzymes > 2. Transferases > 2.7  Transferring phosphorus-containing groups > 2.7.1  Phosphotransferases with an alcohol group as acceptor > 2.7.1.49  hydroxymethylpyrimidine kinase
- Enzymes > 2. Transferases > 2.7  Transferring phosphorus-containing groups > 2.7.4  Phosphotransferases with a phosphate group as acceptor > 2.7.4.7  phosphooxymethylpyrimidine kinase

Cross-references
- COG: COG0351 COG1992
- GO: 0008902 0008972 0004789

References
- Morett E et al. Systematic discovery of analogous enzymes in thiamin biosynthesis. Nat Biotechnol 21:790-5 (2003) doi:10.1038/nbt834
- Hayashi M et al. Enzymatic and structural characterization of an archaeal thiamin phosphate synthase. Biochim Biophys Acta 1844:803-9 (2014) doi:10.1016/j.bbapap.2014.02.017
